Protein O-linked glycosylation (O-linked glucosylation) (Dmel)
GO-CAM causal activity model. Organism: Drosophila melanogaster.
final output CHEBI:59523 O-glycoprotein is not available in ChEBI
Gene products: Xxylt, rumi, shams

Activities:
1. EGF-domain serine glucosyltransferase activity, enabled by rumi [PMID 21949356]
   input: Protein serine [PMID 21949356]; UDP-alpha-D-glucose(2-) [PMID 21949356]
   occurs in: endoplasmic reticulum lumen [PMID 18243100]
   part of: protein O-linked glycosylation via glucose [PMID 21949356]
   provides input for step 2 (shams UDP-D-xylose:beta-D-glucoside alpha-1,3-D-xylosyltransferase activity) [PMID 21949356]
2. UDP-D-xylose:beta-D-glucoside alpha-1,3-D-xylosyltransferase activity, enabled by shams [PMID 23754965]
   input: UDP-alpha-D-xylose(2-)
   occurs in: endoplasmic reticulum membrane [GO_REF:0000024]
   part of: protein O-linked glycosylation via glucose [PMID 30169771]
   provides input for step 3 (Xxylt xylosyl alpha-1,3-xylosyltransferase activity)
3. xylosyl alpha-1,3-xylosyltransferase activity, enabled by Xxylt [PMID 30169771]
   input: UDP-alpha-D-xylose(2-)
   occurs in: endoplasmic reticulum membrane [GO_REF:0000024]
   part of: protein O-linked glycosylation via glucose [PMID 30169771]